ENO1: innate immunity interactions
Curated in InnateDB. Organism: Homo sapiens.

EED interacts with ENO1 (physical association). anti bait coimmunoprecipitation, epithelial cell, prostate gland, PMID 24457600; affinity chromatography technology, PMID 24457600
IL7R interacts with ENO1 (physical association). anti bait coimmunoprecipitation, CD4-positive helper T cell, PMID 20167604
ISG15 interacts with ENO1 (physical association). affinity chromatography technology, PMID 16884686; affinity chromatography technology, PMID 16815975; affinity chromatography technology, PMID 16009940; unspecified method, epithelial cell, cervical cancer cell line, PMID 16009940